One subsystem of Ankrah2021 - Genome scale metabolic model of Drosophila gut microbe Acetobacter fabarum (BioModels MODEL2002040002), a genome-scale metabolic model of Acetobacter fabarum: 3 reactions and 3 genes.

1. Phosphoadenylyl-sulfate reductase (thioredoxin), EC 1.8.4.8
   3'-Phosphoadenylyl sulfate + Reduced thioredoxin => 2 H+ + Adenosine 3,5-bisphosphate + Sulfite + Oxidized thioredoxin  (cytoplasm)
   Genes: HK20_01285

2. 3',5'-bisphosphate nucleotidase, EC 3.1.3.7
   H2O + Adenosine 3,5-bisphosphate => AMP + Phosphate  (cytoplasm)
   Genes: HK20_10075

3. Sulfite reductase (NADPH2), EC 1.8.2.2, 1.8.1.2
   5 H+ + 3 NADPH + Sulfite => 3 H2O + Hydrogen sulfide + 3 NADP+  (cytoplasm)
   Genes: HK20_01320

Genes: HK20_01320, HK20_10075, HK20_01285

Subsystem: Sulfur metabolism